itga9 (ZFIN:ZDB-GENE-040426-1129)
Organism: Danio rerio
Type: Gene Ontology causal activity model

Annotated activities:
- itga9 acts causally upstream of or within lymphangiogenesis [mutant phenotype: PMID 25745057]